A biochemical reaction

Equation
Ultra-long-chain mono-unsaturated acyl-[acyl-carrier protein] + NAD+ <=> Ultra-long-chain mono-unsaturated trans-2-enoyl-[acyl-carrier protein] + NADH + H+

Compounds
* NAD+ (C00003, C21H28N7O14P2)
* NADH (C00004, C21H29N7O14P2)
* H+ (C00080, H)
* Ultra-long-chain mono-unsaturated acyl-[acyl-carrier protein] (C22865, C5H8OSR(R1))
* Ultra-long-chain mono-unsaturated trans-2-enoyl-[acyl-carrier protein] (C22868, C5H6OSR(R1))

Substrate-product pairs
* Ultra-long-chain mono-unsaturated acyl-[acyl-carrier protein] / Ultra-long-chain mono-unsaturated trans-2-enoyl-[acyl-carrier protein] (RC00052)

Pathways
* Mycolic acid biosynthesis (map00074)
* Metabolic pathways (map01100)
* Biosynthesis of secondary metabolites (map01110)

Modules
* Meromycolic acid biosynthesis, initiation and elongation FAS II (KasA) (M00885)
* Meromycolic acid biosynthesis, initiation and elongation FAS II (KasA and KasB) (M00886)

Name of this reaction: ultra-long-chain-mono-unsaturated-acyl-[acyl-carrier protein]:NAD+ oxidoreductase
KEGG reaction R13269

Enzymes
* meromycolic acid enoyl-[acyl-carrier-protein] reductase (EC 1.3.1.118)

Orthologs
* meromycolic acid enoyl-[acyl-carrier protein] reductase (inhA, K11611)

Comment
* general reaction
